interferon regulatory factor 9
KEGG ortholog K04693
Symbol: IRF9, ISGF3G, P48

[Pathways]
Necroptosis (map04217)
Osteoclast differentiation (map04380)
Toll-like receptor signaling pathway (map04620)
NOD-like receptor signaling pathway (map04621)
C-type lectin receptor signaling pathway (map04625)
JAK-STAT signaling pathway (map04630)
Hepatitis C (map05160)
Measles (map05162)
Influenza A (map05164)
Human papillomavirus infection (map05165)
Kaposi sarcoma-associated herpesvirus infection (map05167)
Herpes simplex virus 1 infection (map05168)
Epstein-Barr virus infection (map05169)
Coronavirus disease - COVID-19 (map05171)
Viral carcinogenesis (map05203)

[Diseases]
Disorders of innate immunity (H02525)

[Functional classification]
KEGG Orthology (KO) > Brite Hierarchies > Protein families: genetic information processing > Transcription factors
Transcription factors > Eukaryotic type > Helix-turn-helix > Tryptophan clusters interferon-regulating factors

[Genes in model organisms]
Homo sapiens (human): IRF9
Mus musculus (house mouse): Irf9
Rattus norvegicus (rat): Irf9
Danio rerio (zebrafish): irf9

[References]
Veals SA et al. Subunit of an alpha-interferon-responsive transcription factor is related to interferon regulatory factor and Myb families of DNA-binding proteins. Mol Cell Biol 12:3315-24 (1992) PMID:1630447
